Organism: Bordetella bronchiseptica (strain ATCC BAA-588 / NCTC 13252 / RB50) (Alcaligenes bronchisepticus)

Sub-pathway: precorrin-2 from uroporphyrinogen III
Step 1 of 1: Siroheme synthase, gene cysG (BB1367), UniProt Q7WMM4, EC 2.1.1.107, 1.3.1.76, 4.99.1.4
  uroporphyrinogen III + 2 S-adenosyl-L-methionine = precorrin-2 + 2 S-adenosyl-L-homocysteine + H(+) [RHEA:32459]
  precorrin-2 + NAD(+) = sirohydrochlorin + NADH + 2 H(+) [RHEA:15613]
  siroheme + 2 H(+) = sirohydrochlorin + Fe(2+) [RHEA:24360]
  Function: Multifunctional enzyme that catalyzes the SAM-dependent methylations of uroporphyrinogen III at position C-2 and C-7 to form precorrin-2 via precorrin-1. Then it catalyzes the NAD-dependent ring dehydrogenation of precorrin-2 to yield sirohydrochlorin. Finally, it catalyzes the ferrochelation of sirohydrochlorin to yield siroheme.
  Evidence for the pathway: by sequence model

Sub-pathway: sirohydrochlorin from precorrin-2
Step 1 of 1: Siroheme synthase, gene cysG (BB1367), UniProt Q7WMM4, EC 2.1.1.107, 1.3.1.76, 4.99.1.4
  uroporphyrinogen III + 2 S-adenosyl-L-methionine = precorrin-2 + 2 S-adenosyl-L-homocysteine + H(+) [RHEA:32459]
  precorrin-2 + NAD(+) = sirohydrochlorin + NADH + 2 H(+) [RHEA:15613]
  siroheme + 2 H(+) = sirohydrochlorin + Fe(2+) [RHEA:24360]
  Evidence for the pathway: by sequence model

Pathway: adenosylcobalamin biosynthesis (cofactor biosynthesis) in Bordetella bronchiseptica (strain ATCC BAA-588 / NCTC 13252 / RB50) (Alcaligenes bronchisepticus).
